Caption: lncRNA target pathway network analysis. Square boxes represent lncRNAs, and circles represent signaling pathways. Degree means the contribution of one lncRNA to the pathway, and the main pathways are in the core of the network
Paper: Systematic analysis of long non-coding RNA and mRNA expression changes in ApoE-deficient mice during atherosclerosis. Xiaoqian Lou, et al. Mol Cell Biochem. 2019;462(1):61-73. PMC6834762, Fig. 5
Pathway figure: lncRNA target pathway network analysis
